GLCCI1
Organism: Homo sapiens
Identifier: Q86VQ1
Protein name: Glucocorticoid-induced transcript 1 protein

Regulation collected from pathway and interaction resources:
- MYC (Myc proto-oncogene protein) inhibits GLCCI1 [SPIKE; PMID 17093053]
- AR (Androgen receptor) induces transcription of GLCCI1 [NTNU.Curated; PMID 8843413]
- FOXP3 (Forkhead box protein P3) regulates transcription of GLCCI1 [HTRIdb; PMID 20554955]
- NR3C1 (Glucocorticoid receptor) induces transcription of GLCCI1 [NTNU.Curated; PMID 8843413]
- hsa-miR-21 targets the mRNA of GLCCI1 [miRecords; PMID 17991735]

Intercellular roles and location: intracellular